Drug group: SLC22A2 substrate
KEGG drug group DG02854

## Class
* Transporter substrate

## Members
* Ranitidine
* D00422  Ranitidine (USAN/INN)
* D00673  Ranitidine hydrochloride (JP18/USP)  <US>
* D05699  Ranitidine bismuth citrate (USAN)
* D00318  Famotidine (JP18/USP/INN)  <JP/US>
* Procainamide
* D08421  Procainamide (INN)
* D00477  Procainamide hydrochloride (JP18/USP)  <JP/US>
* Dopamine
* D07870  Dopamine (INN)
* D00633  Dopamine hydrochloride (JP18/USP)  <JP/US>
* D00513  Pindolol (JP18/USP/INN)  <US>
* D11521  Lamivudine, nevirapine and zidovudine
* D10755  Elvitegravir, cobicistat, emtricitabine and tenofovir alafenamide  <JP/US>
* D00275  Cisplatin (JP18/USP/INN)  <JP/US>
* D01790  Oxaliplatin (JP18/USP/INN)  <JP/US>
* Amantadine
* D07441  Amantadine (INN)
* D00777  Amantadine hydrochloride (JP18/USP)  <JP/US>
* Memantine
* D08174  Memantine (INN)
* D04905  Memantine hydrochloride (JAN/USP)  <JP/US>
* Cetirizine
* D07662  Cetirizine (INN)
* D00664  Cetirizine hydrochloride (JP18/USP)  <JP/US>
